A KEGG ortholog group

## Pathways
Two-component system (map02020)

## Functional classification
KEGG Orthology (KO) > Brite Hierarchies > Protein families: metabolism > Protein kinases
KEGG Orthology (KO) > Brite Hierarchies > Protein families: signaling and cellular processes > Two-component system
Enzymes > 2. Transferases > 2.7  Transferring phosphorus-containing groups > 2.7.13  Protein-histidine kinases > 2.7.13.3  histidine kinase
Protein kinases > Histidine kinases > OmpR family
Two-component system > OmpR family > NblS-NblR (photosynthesis)

This ortholog is two-component system, OmpR family, sensor histidine kinase NblS.
KEGG ortholog K07769
Symbol: nblS, dfr, dspA, hik33
EC: 2.7.13.3

## Genes in model organisms
Synechocystis sp. PCC 6803: dfr

## Cross-references
COG: COG0642
GO: 0000155

## References
Bartsevich VV and Shestakov SV. The dspA gene product of the cyanobacterium Synechocystis sp. strain PCC 6803 influences sensitivity to chemically different growth inhibitors and has amino acid similarity to histidine protein kinases. Microbiology 141 ( Pt 11):2915-20 (1995) PMID:8535519
Suzuki I et al. The pathway for perception and transduction of low-temperature signals in Synechocystis. EMBO J 19:1327-34 (2000) doi:10.1093/emboj/19.6.1327
Suzuki I et al. Cold-regulated genes under control of the cold sensor Hik33 in Synechocystis. Mol Microbiol 40:235-44 (2001) doi:10.1046/j.1365-2958.2001.02379.x
Hsiao HY et al. Control of photosynthetic and high-light-responsive genes by the histidine kinase DspA: negative and positive regulation and interactions between signal transduction pathways. J Bacteriol 186:3882-8 (2004) doi:10.1128/JB.186.12.3882-3888.2004
